Pathway: L-histidine biosynthesis
Organism: Actinobacillus succinogenes (strain ATCC 55618 / DSM 22257 / CCUG 43843 / 130Z)

Class: Amino-acid biosynthesis

Sub-pathway: L-histidine from 5-phospho-alpha-D-ribose 1-diphosphate
Step 4 of 9: 1-(5-phosphoribosyl)-5-[(5-phosphoribosylamino)methylideneamino] imidazole-4-carboxamide isomerase, gene hisA (Asuc_1768), UniProt A6VQ73, EC 5.3.1.16
  1-(5-phospho-beta-D-ribosyl)-5-[(5-phospho-beta-D-ribosylamino)methylideneamino]imidazole-4-carboxamide = 5-[(5-phospho-1-deoxy-D-ribulos-1-ylimino)methylamino]-1-(5-phospho-beta-D-ribosyl)imidazole-4-carboxamide [RHEA:15469]
  Location: Cytoplasm
  Evidence for the pathway: by sequence model
Step 5 of 9: Imidazole glycerol phosphate synthase subunit HisF, gene hisF (Asuc_1769), UniProt A6VQ74, EC 4.3.2.10
  5-[(5-phospho-1-deoxy-D-ribulos-1-ylimino)methylamino]-1-(5-phospho-beta-D-ribosyl)imidazole-4-carboxamide + L-glutamine = D-erythro-1-(imidazol-4-yl)glycerol 3-phosphate + 5-amino-1-(5-phospho-beta-D-ribosyl)imidazole-4-carboxamide + L-glutamate + H(+) [RHEA:24793]
  Location: Cytoplasm
  Evidence for the pathway: by sequence model
Step 6 of 9: Histidine biosynthesis bifunctional protein HisB, gene hisB (Asuc_0634), UniProt A6VM11, EC 3.1.3.15, 4.2.1.19
  D-erythro-1-(imidazol-4-yl)glycerol 3-phosphate = 3-(imidazol-4-yl)-2-oxopropyl phosphate + H2O [RHEA:11040]
  L-histidinol phosphate + H2O = L-histidinol + phosphate [RHEA:14465]
  Cofactors: Mg(2+), Zn(2+)
  Location: Cytoplasm
  Evidence for the pathway: by sequence model
Step 8 of 9: Histidine biosynthesis bifunctional protein HisB, gene hisB (Asuc_0634), UniProt A6VM11, EC 3.1.3.15, 4.2.1.19
  D-erythro-1-(imidazol-4-yl)glycerol 3-phosphate = 3-(imidazol-4-yl)-2-oxopropyl phosphate + H2O [RHEA:11040]
  L-histidinol phosphate + H2O = L-histidinol + phosphate [RHEA:14465]
  Cofactors: Mg(2+), Zn(2+)
  Location: Cytoplasm
  Evidence for the pathway: by sequence model
